Pathway figure: Proposed model of adiponectin-mediated inhibition of Ang II-induced VSMC remodeling
Paper: Adiponectin Attenuates Angiotensin II-Induced Vascular Smooth Muscle Cell Remodeling through Nitric Oxide and the RhoA/ROCK Pathway. Wared Nour-Eldine, et al. Front Pharmacol. 2016;7:86. PMC4823273, FIGURE 7
Possible Homo sapiens genes, matched automatically to the figure's text: RHOA, RHOD, DSTN, ROCK2, ROCK1, CFL2, CFL1, ADIPOQ

Caption: Proposed model of adiponectin-mediated inhibition of Ang II-induced VSMC remodeling. Treatment with Ang II induces hypertrophy in VSMC. Adiponectin suppresses AngII-induced VSMC hypertrophy through signaling pathways that activates NO synthesis in endothelial cells (ECs). The inhibitory effect of adiponectin on Ang II-induced VSMC hypertrophy is mediated through modulating the RhoA/ROCK signaling pathway, F-actin to G-actin ratio, and ROS formation.
